Caption: Proposed molecular pathway networks associated with the significantly altered metabolites after irradiation in mouse liver based on the findings from this work and the diverse metabolic fates depicted in the Small Molecule Pathway Database (SMPDB).
Paper: NMR-based Metabolomics Analysis of Liver from C57BL/6 Mouse Exposed to Ionizing Radiation. Xiongjie Xiao, et al. Radiat Res. ;188(1):44-55. PMC5564182, F4
Pathway figure: Proposed molecular pathway networks associated with the significantly altered metabolites after irradiation in mouse liver based on the findings from this work and the diverse metabolic fates depicted in the Small Molecule Pathway Database (SMPDB)
